# AR
Type: protein
Organism: Homo sapiens
Identifier: P10275
Protein name: Androgen receptor

Curated causal relations that act on it:
1. AR (Androgen receptor) up-regulates the activity of AR by binding.
  Evidence (PMID 15861399; Homo sapiens): The unliganded AR resides predominately in the cytoplasm as a heteromeric complex with hsp90 and other chaperone proteins. These chaperone proteins maintain AR in a form that is receptive to ligand binding. Regulation of gene expression by androgen-activated AR occurs through receptor nuclear translocation, dimerization, and binding to androgen response elements (AREs) in the DNA of target genes.
2. DDX5 (Probable ATP-dependent RNA helicase DDX5) up-regulates AR by binding.
  Evidence (PMID 18829551; Homo sapiens): P68 is a nuclear protein and interacts with ar / p68 co-occupies the active psa promoter at are regions and enhances ar transcriptional activity
3. EZH2 (Histone-lysine N-methyltransferase EZH2) up-regulates the activity of AR by binding.
  Evidence (PMID 23239736; Homo sapiens): This study demonstrates that phosphorylation of EZH2 at Ser21, mediated directly or indirectly by the PI3K-Akt pathway, can switch its function from a Polycomb repressor to a transcriptional coactivator of AR (and potentially other factors).
4. FHL2 (Four and a half LIM domains protein 2) up-regulates AR by binding.
  Evidence (PMID 10654935; Homo sapiens, prostate gland): Fhl2 contains a strong, autonomous transactivation function and binds specifically to the ar in vitro and in vivo.
5. FKBP4 (Peptidyl-prolyl cis-trans isomerase FKBP4) up-regulates the activity of AR by binding.
  Evidence (PMID 19545546; Mus musculus, neuronal cell line): We noted that FK506 altered nuclear localization of the GR and inhibited expression of GR-responsive genes. Furthermore, si-RNA knockdown of FKBP4 gene, coding for the immunophilin FKBP52, inhibited cortisol-activated GR nuclear translocation
6. HSP90AA1 (Heat shock protein HSP 90-alpha) up-regulates the activity of AR by binding.
  Evidence (PMID 15861399; Homo sapiens): The unliganded AR resides predominately in the cytoplasm as a heteromeric complex with hsp90 and other chaperone proteins. These chaperone proteins maintain AR in a form that is receptive to ligand binding. Regulation of gene expression by androgen-activated AR occurs through receptor nuclear translocation, dimerization, and binding to androgen response elements (AREs) in the DNA of target genes.
7. HSP90AB1 (Heat shock protein HSP 90-beta) up-regulates the activity of AR by binding.
  Evidence (PMID 15861399; Homo sapiens): The unliganded AR resides predominately in the cytoplasm as a heteromeric complex with hsp90 and other chaperone proteins. These chaperone proteins maintain AR in a form that is receptive to ligand binding. Regulation of gene expression by androgen-activated AR occurs through receptor nuclear translocation, dimerization, and binding to androgen response elements (AREs) in the DNA of target genes.
8. KDM4C (Lysine-specific demethylase 4C) up-regulates the activity of AR by binding.
  Evidence (PMID 29207681; Homo sapiens, prostate cancer cell line): JMJD2C was found to be co-localized with AR and LSD1 in the epithelium of prostate carcinoma and normal prostate cells. For the detailed mechanism, JMJD2C, AR and LSD1 assembled on the chromatin to remove the methyl groups from mono-, di- and trimethylated H3K9. Importantly, JMJD2C specifically removed the demethylation of the trimethyl H3K9 marks and modulated the transcriptional activity of AR. Moreover, JMJD2C cooperated with LSD1 and activated AR-mediated gene expression via decreasing H3K9me3 at the promoter of AR targeting genes KLK2 and PSA.
9. NCOA2 (Nuclear receptor coactivator 2) up-regulates the activity of AR by binding.
  Evidence (PMID 24239470; Homo sapiens): The NCOA2 gene encodes a transcriptional coactivator (SRC-2) that modulates gene expression by hormone receptors, including AR. NCOA2 is both amplified and rarely mutated in prostate cancers, with higher NCOA2 levels resulting in increased androgen signaling readout. Furthermore, as mentioned previously, SRC-3, a close homolog encoded by NCOA3, is a substrate of SPOP whose protein levels are increased by SPOP mutation, potentially linking these common point mutations to the androgen axis
10. NCOA4 (Nuclear receptor coactivator 4) up-regulates AR by binding.
  Evidence (PMID 10347167; Homo sapiens): We demonstrated that ara70 and ar physically interact and that ara70 can function as an androgen-dependent coactivator for ar.
11. NSD2 (Histone-lysine N-methyltransferase NSD2) up-regulates AR by binding.
  Evidence (PMID 19481544; Homo sapiens, prostate gland cancer cell): In this study, we discovered that nsd2 specifically interacts with the dna-binding domain of androgen receptor (ar) via its hmg domain, and the nuclear translocation of both nsd2 and ar is enhanced in the presence of ligand / the histone methyltransferase, nsd2, enhances androgen receptor-mediated transcription.
12. SRCAP (Chromatin remodeling protein SRCAP) up-regulates the activity of AR by binding.
  Evidence (PMID 20432434; Homo sapiens): The SNF2-related CBP activator protein (SRCAP) serves as a coactivator for several nuclear receptors including the androgen receptor (AR). SRCAP is an ATPase that is the core subunit of a large multiprotein complex and was shown to incorporate the histone variant H2A.Z into nucleosomes. In this report, we demonstrate that SRCAP is expressed in the epithelium of normal prostate and in prostate carcinoma cells, and is associated with AR in the nucleus
13. TBL1XR1 (F-box-like/WD repeat-containing protein TBL1XR1) up-regulates AR by binding.
  Evidence (PMID 24243687; Homo sapiens, prostate gland cancer cell): We showed that tblr1 physically interacts with ar and directly occupies the androgen-response elements of the affected ar target genes in an androgen-dependent manner. / we characterized tblr1 as a coactivator of ar
14. TRIM24 (Transcription intermediary factor 1-alpha) up-regulates AR by binding.
  Evidence (PMID 19909775; Homo sapiens, prostate gland cancer cell): We found that trim24/transcriptional intermediary factor 1alpha (tif1alpha), which is known as a ligand-dependent nuclear receptor co-regulator, interacts with ar and enhances transcriptional activity of ar
15. ZMIZ1 (Zinc finger MIZ domain-containing protein 1) up-regulates the activity of AR by binding.
  Evidence (PMID 14609956; Homo sapiens, LNCaP cell): Our results demonstrate that hZimp10 is a novel AR interacting protein that augments AR-mediated transcription. Moreover, hZimp10 co-localized with AR and SUMO-1 at replication foci throughout S phase, and it was capable of enhancing sumoylation of AR in vivo.
16. androgen (small molecule) up-regulates the activity of AR by binding.
  Evidence (PMID 27057074; Homo sapiens): The actions of androgens such as testosterone and dihydrotestosterone are mediated via the androgen receptor (AR), a ligand-dependent nuclear transcription factor and member of the steroid hormone nuclear receptor family.
17. (2S)-3-(4-acetamidophenoxy)-2-hydroxy-2-methyl-N-[4-nitro-3-(trifluoromethyl)phenyl]propanamide (chemical) up-regulates AR by chemical activation.
  Evidence (Other; Homo sapiens; Selleck)
18. 17beta-hydroxy-5alpha-androstan-3-one (small molecule) up-regulates AR by chemical activation.
  Evidence (PMID 15861399; Homo sapiens): Testosterone is the predominant circulating androgen in mammals and is converted to dihydrotestosterone (DHT) by 5α-reductase in certain tissues of the male urogenital tract, skin, and other target cells. DHT binds with highest affinity to AR and together with testosterone promotes AR transcriptional activity thereby ensuring the development and maintenance of male reproductive functions.
19. ENOBOSARM (chemical) up-regulates AR by chemical activation.
  Evidence (Other; Homo sapiens; Selleck)
20. fluoxymesterone (chemical) up-regulates the activity of AR by chemical activation.
  Evidence (PMID 10077001; Homo sapiens): The anabolic steroids, oxandrolone and fluoxymesterone, have high inhibition constants for binding, yet induce the N/C interaction and stabilize AR at relatively low ligand concentrations and are AR agonists in vivo.
21. methyltestosterone (chemical) up-regulates the activity of AR by chemical activation.
  Evidence (PMID 17202804; Homo sapiens, HEK-293 cell): GnRH antagonizes testosterone activation of the human androgen receptor in SCL60 cells. Gonadotropin-Releasing Hormone Functionally Antagonizes Testosterone Activation of the Human Androgen Receptor in Prostate Cells through Focal Adhesion Complexes Involving Hic-5
22. oxandrolone (chemical) up-regulates the activity of AR by chemical activation.
  Evidence (PMID 10077001; Homo sapiens): The anabolic steroids, oxandrolone and fluoxymesterone, have high inhibition constants for binding, yet induce the N/C interaction and stabilize AR at relatively low ligand concentrations and are AR agonists in vivo.
23. testosterone (small molecule) up-regulates the activity of AR by chemical activation.
  Evidence (PMID 15861399; Homo sapiens): Testosterone is the predominant circulating androgen in mammals and is converted to dihydrotestosterone (DHT) by 5α-reductase in certain tissues of the male urogenital tract, skin, and other target cells. DHT binds with highest affinity to AR and together with testosterone promotes AR transcriptional activity thereby ensuring the development and maintenance of male reproductive functions.
24. tibolone (chemical) up-regulates the activity of AR by chemical activation.
  Evidence (PMID 19464167; Homo sapiens): In this study, we have assessed the potential hormonal profile of tibolone and its primary metabolites on all human steroid receptors (PR, AR, GR, MR, ERα and ERβ) using HeLa or PC3 cells stably transfected with a given receptor and a luciferase reporter gene. We show that tibolone and its ∆ 4 -isomer predominantly bind and activate PR and AR whereas 3α and 3β-OH-tibolone predominantly bind and activate ERα (Table 1).
25. PTEN (Phosphatidylinositol 3,4,5-trisphosphate 3-phosphatase and dual-specificity protein phosphatase PTEN) up-regulates the activity of AR by dephosphorylation at Ser83 (QQQQQETsPRQQQQQ) (indirect).
  Evidence (PMID 24480624; Homo sapiens): Furthermore, PTEN depletion increased AR protein instability, and this effect was further enhanced by p300 silencing in LAPC4 cells . Our data demonstrate that loss of PTEN increases AR phosphorylation at Ser81 and that Ser81 phosphorylation acts as a molecular beacon that is required for the binding of p300, a key event that subsequently leads to AR acetylation, inhibition of AR ubiquitination and AR stabilization (XREF_FIG).
26. CDK1 (Cyclin-dependent kinase 1) up-regulates AR by phosphorylation at Ser83 (QQQQQETsPRQQQQQ).
  Evidence (PMID 21799006; Homo sapiens, prostate gland cancer cell): At first, the data show that cdk5 enables phosphorylation of ar at ser-81 site through direct biochemical interaction and, therefore, results in the stabilization of ar proteins although ar was reported as substrates for cdk9 (5) as well as cdk1
27. CDK5 (Cyclin-dependent kinase 5) up-regulates AR by phosphorylation at Ser83 (QQQQQETsPRQQQQQ).
  Evidence (PMID 21799006; Homo sapiens, prostate gland cancer cell): Cdk5 enables phosphorylation of ar at ser-81 site through direct biochemical interaction and, therefore, results in the stabilization of ar proteins
28. CDK9 (Cyclin-dependent kinase 9) up-regulates the activity of AR by phosphorylation at Ser83 (QQQQQETsPRQQQQQ).
  Evidence (PMID 28062857; Homo sapiens): AR S81 phosphorylation by CDK9 is tightly linked to chromatin binding and transcriptional activation.
29. EPHA3 (Ephrin type-A receptor 3) up-regulates the activity of AR by phosphorylation at Tyr552 (DHVLPIDyYFPPQKT), Tyr535 (MDSYSGPyGDMRLET).
  Evidence (PMID 20570899; Homo sapiens): These data suggest that Etk may be able to phosphorylate AR at Y534 and Y551/552, and the interaction between the Etk SH2 domain and phosphorylated ARY551/552 may promote their association. This is supported by our observations that the association between Etk and AR is increased after castration and Etk induces tyrosine phosphorylation of AR, leading an increase in AR stability and transcriptional activity under androgen depleted conditions.
  Evidence (PMID 20570899; Homo sapiens): Src and Etk share some common substrates due to the high degree of homology of their kinase domains, thus we examined whether the increased Etk expression could also contribute to AR Y534 phosphorylation. This is supported by our observations that the association between Etk and AR is increased after castration and Etk induces tyrosine phosphorylation of AR, leading an increase in AR stability and transcriptional activity under androgen depleted conditions.
30. FER (Tyrosine-protein kinase Fer) up-regulates AR by phosphorylation at Tyr225 (PTSSKDNyLGGTSTI).
  Evidence (PMID 23906537; Homo sapiens, prostate gland cancer cell): Fer is required for il-6 mediated ar activation by phosphorylating ar tyrosine 223 and binding via its sh2 domain.
31. PIM1 (Serine/threonine-protein kinase pim-1) up-regulates the activity of AR by phosphorylation.
  Evidence (PMID 34697370; Homo sapiens, LNCaP cell): PIM1 phosphorylates the AR and 14-3-3 ζ and coordinates their interaction. PIM1 phosphorylation of the AR and 14-3-3 ζ enhances their interaction and shifts their occupancy on chromatin, resulting in 14-3-3 ζ co-regulation of AR, likely by recruiting other AR co-regulators such as hnRNPK and TRIM28.
32. PKN1 (Serine/threonine-protein kinase N1) up-regulates AR by phosphorylation.
  Evidence (PMID 17251915; Homo sapiens): Rho can sensitize the ar to low levels of circulating androgens by promoting the nuclear translocation of a transcriptional co-activator, fhl2 (four and a half lim domains 2), which binds ar, and by stimulating protein kinase n (pkn), which phosphorylates ar directly.
33. SRC (Proto-oncogene tyrosine-protein kinase Src) up-regulates the activity of AR by phosphorylation at Tyr535 (MDSYSGPyGDMRLET).
  Evidence (PMID 20383201; Homo sapiens): In addition to the ability of Src to promotes castration resistant progression and AR activation, Src is involved in regulating prostate cancer cell migration, invasion, and metastasis and affects bone remodeling. These data suggest that downstream of cell surface receptors, Ack1 mediates AR tyrosine phosphorylation at Tyr 267 and Src mediates AR tyrosine phosphorylation at Tyr 534.
34. TNK2 (Activated CDC42 kinase 1) up-regulates the activity of AR by phosphorylation at Tyr269 (QLRGDCMyAPLLGVP), Tyr365 (AYQSRDYyNFPLALA).
  Evidence (PMID 20383201; Homo sapiens): Ack1 interacted with and phosphorylated AR protein at Tyr 267 and Ack1 was shown to be required for optimal AR target gene expression and AR recruitment. Two intracellular tyrosine kinases, Ack1 (activated cdc42 associated kinase) and Src, phosphorylate and enhance AR activity and promote prostate xenograft tumor growth in castrated animals.
  Evidence (PMID 25950519; Homo sapiens): Ack1 phosphorylates AR at Tyr-267 and possibly Tyr-363, both in the N-terminal transactivation domain. Mutation of these two sites in AR inhibited Ack1 induced AR transactivation and DNA binding as well as tumor growth.
35. ERBB3 (Receptor tyrosine-protein kinase erbB-3) increases the expression of AR by transcriptional regulation (indirect).
  Evidence (PMID 15542423; Homo sapiens, prostate gland cancer cell): Suspected erbb receptor involvement in prostate cancer originates partly from the realization that these proteins are capable of promoting the transcriptional activity of the androgen receptor (ar), her2/her3 effects on ar included effects on protein stability and stimulation of dna binding to ar target genes.
36. KDM4B (Lysine-specific demethylase 4B) increases the expression of AR by transcriptional regulation (indirect).
  Evidence (PMID 23435229; Homo sapiens): KDM4B enzymatic activity is required to enhance AR transcriptional activity
37. STK4 (Serine/threonine-protein kinase 4) down-regulates AR (indirect).
  Evidence (PMID 21512132): Mst1 plays a critical role in the regulation of programmed cell death and it has been implicated in PCa development. Interestingly, MST1 has been detected in AR-chromatin complexes, and forced expression of MST1 reduces AR binding to androgen-responsive elements along the PSA promoter.
38. NCOR2 (Nuclear receptor corepressor 2) down-regulates AR by acetylation.
  Evidence (PMID 12771131; Homo sapiens, breast cancer cell, prostate gland cancer cell): In this study we assessed the effect of smrt and dax-1 on ar and pr activity in the presence of both agonists and partial antagonists. We show that smrt and dax-1 repress agonist-dependent activity of both receptors, and the mechanism of repression includes disruption of the receptor dimer interactions rather than recruitment of histone deacetylases.
39. DAB2IP (Disabled homolog 2-interacting protein) down-regulates the activity of AR by binding.
  Evidence (PMID 27858941; Homo sapiens): DAB2IP acts as a scaffold protein for PP2A to suppress DHT-elicited S81 phosphorylation of the AR, preventing its nuclear translocation and binding to androgen response elements. In addition, DAB2IP can compete with the AR for binding to c-Src, thus blocking the non-genomic AR pathway
40. GNRH1 (Progonadoliberin-1) down-regulates the activity of AR by binding.
  Evidence (PMID 17202804; Homo sapiens, HEK-293 cell): GnRH antagonizes testosterone activation of the human androgen receptor in SCL60 cells. Gonadotropin-Releasing Hormone Functionally Antagonizes Testosterone Activation of the Human Androgen Receptor in Prostate Cells through Focal Adhesion Complexes Involving Hic-5
41. NR0B2 (Nuclear receptor subfamily 0 group B member 2) down-regulates AR by binding.
  Evidence (PMID 11735420; Homo sapiens): We demonstrated that shp inhibited both ar-lbd and ntd-dependent transactivation, which evidenced for the first time a protein capable of inhibiting a steroid receptor amino-terminal-dependent transactivation. We further characterized the shp mechanism of action by showing that shp reversed ar coactivator-mediated activation
42. NR3C1 (Glucocorticoid receptor) down-regulates the activity of AR by binding.
  Evidence (PMID 9162033; Homo sapiens): Androgen and glucocorticoid receptor heterodimer formation. A possible mechanism for mutual inhibition of transcriptional activity.
43. ZNF318 (Zinc finger protein 318) down-regulates the activity of AR by binding.
  Evidence (PMID 16469430; Homo sapiens): Using different promoters and cells, we confirmed that AR-mediated transactivation was repressed by TZF in a dose-dependent manner (Fig. 1A and B). Endogenous ARmediated transactivation was also inhibited by expression of TZF; These results indicate that amino acid residues 512–663 are essential for the repressive effect of TZF on AR-mediated transactivation.
44. 4,4'-sulfonyldiphenol (chemical) down-regulates the activity of AR by chemical inhibition.
  Evidence (PMID 31995776; in vitro): This study investigated the endocrine-disrupting activity of BPA, BPF, and BPS alone or as a mixture and the agonistic and antagonistic activity of the BPs using an in vitro bioassay to detect ER-, AR-, and AhR-mediated activity. Here, we evaluated the endocrine-disrupting risks of the bisphenols by investigating their agonist and antagonist activities with the estrogen (ER), androgen (AR), and aryl hydrocarbon (AhR) receptors. Our results showed that BPA, BPS, and BPF (BPs) have estrogen agonist and androgen antagonist activities and decrease the ERα protein level. .
45. N-[4-cyano-3-(trifluoromethyl)phenyl]-3-(4-fluorophenyl)sulfonyl-2-hydroxy-2-methylpropanamide (chemical) down-regulates AR by chemical inhibition.
  Evidence (Other; Homo sapiens; Selleck)
46. bisphenol A (chemical) down-regulates the activity of AR by chemical inhibition.
  Evidence (PMID 31995776; in vitro): This study investigated the endocrine-disrupting activity of BPA, BPF, and BPS alone or as a mixture and the agonistic and antagonistic activity of the BPs using an in vitro bioassay to detect ER-, AR-, and AhR-mediated activity. Here, we evaluated the endocrine-disrupting risks of the bisphenols by investigating their agonist and antagonist activities with the estrogen (ER), androgen (AR), and aryl hydrocarbon (AhR) receptors. Our results showed that BPA, BPS, and BPF (BPs) have estrogen agonist and androgen antagonist activities and decrease the ERα protein level. .
47. bisphenol F (chemical) down-regulates the activity of AR by chemical inhibition.
  Evidence (PMID 31995776; in vitro): This study investigated the endocrine-disrupting activity of BPA, BPF, and BPS alone or as a mixture and the agonistic and antagonistic activity of the BPs using an in vitro bioassay to detect ER-, AR-, and AhR-mediated activity. Here, we evaluated the endocrine-disrupting risks of the bisphenols by investigating their agonist and antagonist activities with the estrogen (ER), androgen (AR), and aryl hydrocarbon (AhR) receptors. Our results showed that BPA, BPS, and BPF (BPs) have estrogen agonist and androgen antagonist activities and decrease the ERα protein level. .
48. cyproterone acetate (chemical) down-regulates AR by chemical inhibition.
  Evidence (Other; Homo sapiens; Selleck)
49. enzalutamide (chemical) down-regulates AR by chemical inhibition.
  Evidence (Other; Homo sapiens; Selleck)
50. flutamide (chemical) down-regulates the activity of AR by chemical inhibition.
  Evidence (PMID 18571420; Homo sapiens): Among the compounds obtained, N-[4-[(benzyl)(4-nitrophenyl)amino]-1-methylpyrrole-2-carbonyl]pyrrolidine (22) is as potent an AR antagonist as the typical anilide-type AR antagonists hydroxyflutamide and bicalutamide.
51. nilutamide (chemical) down-regulates AR by chemical inhibition.
  Evidence (Other; Homo sapiens; Selleck)
52. perfluorodecanoic acid (chemical) down-regulates the activity of AR by chemical inhibition.
  Evidence (PMID 23764977; in vitro): Seven PFCs [perfluorohexane sulfonate (PFHxS), perfluorooctane sulfonate (PFOS), perfluorooctanoate (PFOA), perfluorononanoate (PFNA), perfluorodecanoate (PFDA), perfluoroundecanoate (PFUnA), and perfluorododecanoate (PFDoA)] were analyzed in vitro for their potential to affect estrogen receptor (ER) and androgen receptor (AR) transactivity as well as aromatase enzyme activity. The PFCs were assessed as single compounds and in an equimolar mixture. PFHxS, PFOS and PFOA significantly induced the ER transactivity, whereas PFHxS, PFOS, PFOA, PFNA and PFDA significantly antagonized the AR activity in a concentration-dependent manner.
53. perfluorohexanesulfonic acid (chemical) down-regulates the activity of AR by chemical inhibition.
  Evidence (PMID 23764977; in vitro): Seven PFCs [perfluorohexane sulfonate (PFHxS), perfluorooctane sulfonate (PFOS), perfluorooctanoate (PFOA), perfluorononanoate (PFNA), perfluorodecanoate (PFDA), perfluoroundecanoate (PFUnA), and perfluorododecanoate (PFDoA)] were analyzed in vitro for their potential to affect estrogen receptor (ER) and androgen receptor (AR) transactivity as well as aromatase enzyme activity. The PFCs were assessed as single compounds and in an equimolar mixture. PFHxS, PFOS and PFOA significantly induced the ER transactivity, whereas PFHxS, PFOS, PFOA, PFNA and PFDA significantly antagonized the AR activity in a concentration-dependent manner.
54. perfluorononanoic acid (chemical) down-regulates the activity of AR by chemical inhibition.
  Evidence (PMID 23764977; in vitro): Seven PFCs [perfluorohexane sulfonate (PFHxS), perfluorooctane sulfonate (PFOS), perfluorooctanoate (PFOA), perfluorononanoate (PFNA), perfluorodecanoate (PFDA), perfluoroundecanoate (PFUnA), and perfluorododecanoate (PFDoA)] were analyzed in vitro for their potential to affect estrogen receptor (ER) and androgen receptor (AR) transactivity as well as aromatase enzyme activity. The PFCs were assessed as single compounds and in an equimolar mixture. PFHxS, PFOS and PFOA significantly induced the ER transactivity, whereas PFHxS, PFOS, PFOA, PFNA and PFDA significantly antagonized the AR activity in a concentration-dependent manner.
55. perfluorooctane-1-sulfonic acid (chemical) down-regulates the activity of AR by chemical inhibition.
  Evidence (PMID 23764977; in vitro): Seven PFCs [perfluorohexane sulfonate (PFHxS), perfluorooctane sulfonate (PFOS), perfluorooctanoate (PFOA), perfluorononanoate (PFNA), perfluorodecanoate (PFDA), perfluoroundecanoate (PFUnA), and perfluorododecanoate (PFDoA)] were analyzed in vitro for their potential to affect estrogen receptor (ER) and androgen receptor (AR) transactivity as well as aromatase enzyme activity. The PFCs were assessed as single compounds and in an equimolar mixture. PFHxS, PFOS and PFOA significantly induced the ER transactivity, whereas PFHxS, PFOS, PFOA, PFNA and PFDA significantly antagonized the AR activity in a concentration-dependent manner.
56. perfluorooctanoic acid (chemical) down-regulates the activity of AR by chemical inhibition.
  Evidence (PMID 23764977; in vitro): Seven PFCs [perfluorohexane sulfonate (PFHxS), perfluorooctane sulfonate (PFOS), perfluorooctanoate (PFOA), perfluorononanoate (PFNA), perfluorodecanoate (PFDA), perfluoroundecanoate (PFUnA), and perfluorododecanoate (PFDoA)] were analyzed in vitro for their potential to affect estrogen receptor (ER) and androgen receptor (AR) transactivity as well as aromatase enzyme activity. The PFCs were assessed as single compounds and in an equimolar mixture. PFHxS, PFOS and PFOA significantly induced the ER transactivity, whereas PFHxS, PFOS, PFOA, PFNA and PFDA significantly antagonized the AR activity in a concentration-dependent manner.
57. PP2Ca_R1A_Bd (complex: PPP2R1A, PPP2CA, PPP2R2B) down-regulates the activity of AR by dephosphorylation at Ser83 (QQQQQETsPRQQQQQ).
  Evidence (PMID 27858941; Homo sapiens): DAB2IP acts as a scaffold protein for PP2A to suppress DHT-elicited S81 phosphorylation of the AR, preventing its nuclear translocation and binding to androgen response elements. In addition, DAB2IP can compete with the AR for binding to c-Src, thus blocking the non-genomic AR pathway
58. AKT (protein family: AKT1, AKT2, AKT3) down-regulates the activity of AR by phosphorylation at Ser792 (CVRMRHLsQEFGWLQ).
  Evidence (PMID 11404460; Chlorocebus aethiops, COS-1 cell): Akt suppresses androgen-induced apoptosis by phosphorylating and inhibiting androgen receptor. Here, we demonstrate that akt phosphorylates the androgen receptor (ar) at ser-210 and ser-790
59. AKT (protein family: AKT1, AKT2, AKT3) down-regulates AR by phosphorylation at Ser215 (SGRAREAsGAPTSSK).
  Evidence (PMID 17470458; Homo sapiens, neuron): The work presented here is the first demonstration that phosphorylation at s215 and s792 by akt regulates ligand binding, and the subcellular distribution of the receptor
60. AKT1 (RAC-alpha serine/threonine-protein kinase) down-regulates the activity of AR by phosphorylation at Ser215 (SGRAREAsGAPTSSK), Ser792 (CVRMRHLsQEFGWLQ).
  Evidence (PMID 11404460; Chlorocebus aethiops, COS-1 cell): Akt suppresses androgen-induced apoptosis by phosphorylating and inhibiting androgen receptor. Here, we demonstrate that akt phosphorylates the androgen receptor (ar) at ser-210 and ser-790
61. AKT1 (RAC-alpha serine/threonine-protein kinase) down-regulates AR by phosphorylation at Ser215 (SGRAREAsGAPTSSK).
  Evidence (PMID 17470458; Homo sapiens, neuron): The work presented here is the first demonstration that phosphorylation at s215 and s792 by akt regulates ligand binding, and the subcellular distribution of the receptor
62. CDK7 (Cyclin-dependent kinase 7) down-regulates AR by phosphorylation at Ser516 (VSRVPYPsPTCVKSE).
  Evidence (PMID 21157430; Homo sapiens): Here, we show that the transcription factor tfiih, via its cdk7 kinase, phosphorylates the androgen receptor (ar) at position ar/s515. Strikingly, this phosphorylation is a key step for an accurate transactivation that includes the cyclic recruitment of the transcription machinery, the mdm2 e3 ligase, the subsequent ubiquitination of ar at the promoter of target genes and its degradation by the proteasome machinery
63. CyclinD3/CDK11A (complex: CCND3, CDK11A) destabilizes AR by phosphorylation at Ser310 (TEDTAEYsPFKGGYT).
  Evidence (PMID 17698582; Chlorocebus aethiops; phosphorylation site remapping based on Fig 7D): We found that AR was phosphorylated at Ser-308 by cyclin D3/CDK11p58 in vitro and in vivo, leading to the repressed activity of AR transcriptional activation unit 1 (TAU1).
64. CyclinD3/CDK11B (complex: CDK11B, CCND3) destabilizes AR by phosphorylation at Ser310 (TEDTAEYsPFKGGYT).
  Evidence (PMID 17698582; Chlorocebus aethiops; phosphorylation site remapping based on Fig 7D): We found that AR was phosphorylated at Ser-308 by cyclin D3/CDK11p58 in vitro and in vivo, leading to the repressed activity of AR transcriptional activation unit 1 (TAU1).
65. ERK1/2 (protein family: MAPK3, MAPK1) down-regulates AR by phosphorylation at Ser516 (VSRVPYPsPTCVKSE).
  Evidence (PMID 18511414; Homo sapiens, prostate gland cancer cell): Map kinase-dependent phosphorylation at ar ser-515 was supported by the decrease in intensity of the slower migrating 23-kda band after treatment with both egf and increasing concentrations of the map kinase inhibitor, u0126
66. GSK3B (Glycogen synthase kinase-3 beta) down-regulates the activity of AR by phosphorylation.
  Evidence (PMID 14985354; Homo sapiens): Glycogen synthase kinase-3 beta is involved in the phosphorylation and suppression of androgen receptor activity. In particular, we showed that glycogen synthase kinase-3 beta phosphorylates the androgen receptor, thereby inhibiting androgen receptor-driven transcription.
67. MAPK1 (Mitogen-activated protein kinase 1) down-regulates AR by phosphorylation at Ser516 (VSRVPYPsPTCVKSE).
  Evidence (PMID 18511414; Homo sapiens, prostate gland cancer cell): Map kinase-dependent phosphorylation at ar ser-515 was supported by the decrease in intensity of the slower migrating 23-kda band after treatment with both egf and increasing concentrations of the map kinase inhibitor, u0126
68. PAK6 (Serine/threonine-protein kinase PAK 6) destabilizes AR by phosphorylation at Ser579 (YGALTCGsCKVFFKR).
  Evidence (PMID 23132866; Homo sapiens): Furthermore, AR phosphorylation at Ser-578 by PAK6 promotes AR-E3 ligase murine double minute-2 (Mdm2) association, causing AR degradation upon androgen stimuli.
69. PIM1 (Serine/threonine-protein kinase pim-1) down-regulates the activity of AR by phosphorylation at Ser215 (SGRAREAsGAPTSSK).
  Evidence (PMID 22986532; Homo sapiens): PIM1 Phosphorylates the Androgen Receptor at Serine 213.
70. STK4 (Serine/threonine-protein kinase 4) down-regulates the activity of AR by phosphorylation.
  Evidence (PMID 21512132; Homo sapiens): Here we showed that MST1 is an androgen receptor kinase and phosphorylates androgen receptor at Ser-650 ( ). Mst1 plays a critical role in the regulation of programmed cell death and it has been implicated in PCa development. Interestingly, MST1 has been detected in AR-chromatin complexes, and forced expression of MST1 reduces AR binding to androgen-responsive elements along the PSA promoter.
71. TFIIH (complex: ERCC2, ERCC3, GTF2H1, GTF2H2, GTF2H3, GTF2H2C, GTF2H5, GTF2H4, CAK complex) down-regulates AR by phosphorylation at Ser516 (VSRVPYPsPTCVKSE).
  Evidence (PMID 21157430; Homo sapiens): Here, we show that the transcription factor tfiih, via its cdk7 kinase, phosphorylates the androgen receptor (ar) at position ar/s515. Strikingly, this phosphorylation is a key step for an accurate transactivation that includes the cyclic recruitment of the transcription machinery, the mdm2 e3 ligase, the subsequent ubiquitination of ar at the promoter of target genes and its degradation by the proteasome machinery
72. ESR1 (Estrogen receptor) represses the expression of AR by transcriptional regulation (indirect).
  Evidence (PMID 11000528; Homo sapiens): Inhibition of ar-induced transactivation that was er cdna dose-responsive and estradiol dependent
73. FOXA1 (Hepatocyte nuclear factor 3-alpha) represses the expression of AR by transcriptional regulation.
  Evidence (PMID 24875621; Homo sapiens): FOXA1 directly inhibits AR expression and thus the transcription of its target genes. FOXA1 inhibits AR gene expression in prostate cancer. oss of FOXA1 may lead to androgen-independent AR signaling and thus castration-resistant prostate cancer progression. Indeed, we have recently reported that FOXA1 is downregulated in CRPC
74. HIP1 (Huntingtin-interacting protein 1) represses the expression of AR by transcriptional regulation (indirect).
  Evidence (PMID 16027218; Homo sapiens, prostate gland cancer cell): Hip1 as a transcriptional regulator of the ar / silencing hip1 expression reduces the transcriptional activity and protein levels of the ar
75. HOXB13 (Homeobox protein Hox-B13) represses the expression of AR by transcriptional regulation (indirect).
  Evidence (PMID 15604291; Homo sapiens, LNCaP cell): These results suggest that HOXB13 functions as an AR repressor to modulate the complex AR signaling and subsequent growth regulation of prostate cancer cells.
76. NKX3-1 (Homeobox protein Nkx-3.1) represses the expression of AR by transcriptional regulation.
  Evidence (PMID 16697957; Homo sapiens): Whereas androgen receptor (AR) positively regulates NKX3.1 expression, NKX3.1 negatively modulates AR transcription and consequently the AR-associated signaling events.
77. PHB (Prohibitin 1) represses the expression of AR by transcriptional regulation (indirect).
  Evidence (PMID 16964284): We now present evidence that PHB, which has 54% homology at the protein level to the oestrogen receptor corepressor REA (repressor of oestrogen receptor activity), can repress androgen receptor (AR)-mediated transcription and androgen-dependent cell growth.
78. HECTD4 (Probable E3 ubiquitin-protein ligase HECTD4) destabilizes AR by ubiquitination.
  Evidence (PMID 32814769; Homo sapiens, LNCaP cell): We identified several E3 ligases as strong candidates responsible for AR and MYC protein loss as HECTD4, MYCBP2, and TRIM49. HECTD4 and MYCBP2 target AR and MYC for degradation while TRIM49 appears to promote AR and MYC stability. We have shown that these E3 ligases in turn are directly regulated by MYC. MYC in turn represses the expression of ubiquitin ligases, HECTD4 and MYCBP2 that promote AR and MYC protein degradation, further suppressing MYC and AR in a feed forward loop.
79. MYCBP2 (E3 ubiquitin-protein ligase MYCBP2) destabilizes AR by ubiquitination.
  Evidence (PMID 32814769; Homo sapiens, LNCaP cell): We identified several E3 ligases as strong candidates responsible for AR and MYC protein loss as HECTD4, MYCBP2, and TRIM49. HECTD4 and MYCBP2 target AR and MYC for degradation while TRIM49 appears to promote AR and MYC stability. We have shown that these E3 ligases in turn are directly regulated by MYC. MYC in turn represses the expression of ubiquitin ligases, HECTD4 and MYCBP2 that promote AR and MYC protein degradation, further suppressing MYC and AR in a feed forward loop.
80. MYLIP (E3 ubiquitin-protein ligase MYLIP) down-regulates the quantity of AR by ubiquitination.
  Evidence (PMID 29707137; Homo sapiens): MYLIP knockdown increased AR protein levels whereas CNPY2 knockdown increased MYLIP and reduced AR protein expression levels. These results showed that the E3 ligase MYLIP could ubiquitinate lysine 845 and 847 residues of AR.
81. STUB1 (E3 ubiquitin-protein ligase CHIP) destabilizes AR by ubiquitination.
  Evidence (PMID 27007160; Homo sapiens): Via this mechanism, CHIP ubiquitinates and degrades glucocorticoid receptor (GR), androgen receptor (AR), estrogen receptor (ER), ErbB2, and alpha-synuclein, only when bound to Hsp .